Ligand: Ostn
Organism: Mus musculus
Protein name: Osteocrin

Receptors in cell-cell communication lists:
Npr3 (Atrial natriuretic peptide receptor 3): listed by Baccin 2020, Cain 2020, CellChatDB v2, CellTalkDB, ConnectomeDB2025, Ding 2016, LIANA mouse consensus, NicheNet v1, OmniPath ligrecextra, Skelly 2018; OSTN signalling; secreted signaling; inferred from the human pair; inhibition; secreted ligand; curators' verdict: not expressed; PMID 29326144, 17951249
Ptpru (Receptor-type tyrosine-protein phosphatase U): listed by ConnectomeDB2025; inferred from the human pair; PMID 36178190